Candidate Homo sapiens genes, from OCR of the figure and alias matching: SLC3A2, SLC7A11, SLC27A5, PCDH20, FNDC5, TSPO, SIRT1, KEAP1, GPX4, ADIPOR1, IGF2BP3, CPLX2, CEP290, GSTZ1, QSOX1, NQO1, GSR, FTH1

Caption: NRF2 is involved in preventing lipid peroxidation and ferroptosis in HCC. Upon exposure of HCC cells to specific ferroptosis inducers, such as sorafenib, erastin and RSL3, the expression of P62 increases, which prevents degradation of the NRF2 protein by competitively binding to the Keap1 protein. This process also promotes the entry of NRF2 into the nucleus to initiate the transcription of downstream ferroptosis-related proteins, including GPX4, SLC7A11, HO-1, NQO1, GSR and FTH1. Many studies have shown that various proteins affect the sensitivity of HCC cells to ferroptosis via the NRF2 pathway. TSPO inhibits ferroptosis in HCC cells through the P62/KEAP1/NRF2 antioxidant pathway. SLC27A5 inhibits the NRF2/GSR pathway to reduce GSH in sorafenib-sensitive HCC cells. PCDH20 promotes ferroptosis by suppressing the expression of SIRT1 and thus promoting NRF2 acetylation in HCC. FNDC5 activates NRF2 through the PI3K/AKT pathway, conferring resistance to ferroptosis. AdipoR1, IGF2BP3, CPLX2 and CEP290 inhibit ferroptosis in liver cancer cells by activating the NRF2 pathway. GSTZ1 and QSOX1 enhance the sensitivity of HCC cells to sorafenib-induced ferroptosis via inhibition of the NRF2 pathway. Furthermore, APE1 inhibition promotes the degradation of NRF2 through the AKT/GSK3β-mediated ubiquitin‒proteasome pathway and subsequently suppresses the NRF2/SLC7A11/GPX4 axis, thereby facilitating ferroptosis
Paper: Current Progress of Ferroptosis Study in Hepatocellular Carcinoma. Xinyue Zhu, et al. Int J Biol Sci. 2024;20(9). PMC11234204, F3
Pathway figure: NRF2 is involved in preventing lipid peroxidation and ferroptosis in HCC
